cis-1,3-Dichloropropene
KEGG compound C06610

[Properties]
* Formula: C3H4Cl2
* Exact mass: 109.9690
* Mol weight: 110.97

[Reactions]
* cis-1,3-Dichloropropene + H2O <=> cis-3-Chloro-2-propene-1-ol + Hydrochloric acid (R05368, EC 3.8.1.5)

[Pathways]
* Chloroalkane and chloroalkene degradation (map00625)
* Metabolic pathways (map01100)
* Microbial metabolism in diverse environments (map01120)

[Cross-references]
* CAS: 10061-01-5
* PubChem: 8836
* ChEBI: 18809
* J-GLOBAL: J4.433D
